Reaction: luteolin + UDP-alpha-D-galactose = UDP + H(+) + kaempferol 3-O-beta-D-galactoside
Mass and charge balanced.

The same reaction in each source database:
- ModelSEED: UDP-galactose + Luteolin = UDP + Trifolin

Names: UDP-galactose:kaempferol 3-O-beta-D-galactosyltransferase; F3GalTase; R06808; kaempferol 3-O-galactosyltransferase
EC numbers: 2.4.1.234 (kaempferol 3-O-galactosyltransferase)
Source identifiers: ModelSEED rxn04623
MetaNetX MNXR134748
